Organism: Bos taurus (Bovine)

Sub-pathway: acetoacetate and fumarate from L-phenylalanine
Step 1 of 6: Phenylalanine-4-hydroxylase, gene PAH, UniProt Q2KIH7, EC 1.14.16.1
  (6R)-L-erythro-5,6,7,8-tetrahydrobiopterin + L-phenylalanine + O2 = (4aS,6R)-4a-hydroxy-L-erythro-5,6,7,8-tetrahydrobiopterin + L-tyrosine [RHEA:20273]
  Cofactors: Fe(2+)
  Regulation: N-terminal region of PAH is thought to contain allosteric binding sites for phenylalanine and to constitute an 'inhibitory' domain that regulates the activity of a catalytic domain in the C-terminal portion of the molecule.
Step 2 of 6: Tyrosine aminotransferase, gene TAT, UniProt Q58CZ9, EC 2.6.1.5
  L-tyrosine + 2-oxoglutarate = 3-(4-hydroxyphenyl)pyruvate + L-glutamate [RHEA:15093]
  Cofactors: pyridoxal 5'-phosphate
  Function: Transaminase involved in tyrosine breakdown. Converts tyrosine to p-hydroxyphenylpyruvate. Can catalyze the reverse reaction, using glutamic acid, with 2-oxoglutarate as cosubstrate (in vitro). Has much lower affinity and transaminase activity for phenylalanine (By similarity).
Step 3 of 6: 4-hydroxyphenylpyruvate dioxygenase, gene HPD, UniProt Q5EA20, EC 1.13.11.27, 2.1.1.348
  3-(4-hydroxyphenyl)pyruvate + O2 => homogentisate + CO2 [RHEA:16189]
  an adenosine in mRNA + S-adenosyl-L-methionine = an N(6)-methyladenosine in mRNA + S-adenosyl-L-homocysteine + H(+) [RHEA:55584]
  Cofactors: Fe(2+)
  Location: Cytoplasm. Endoplasmic reticulum membrane; Peripheral membrane protein. Golgi apparatus membrane; Peripheral membrane protein. Nucleus
  Function: Catalyzes the conversion of 4-hydroxyphenylpyruvic acid to homogentisic acid, one of the steps in tyrosine catabolism. In addition may act as a N6-methyltransferase that methylates adenosine residues at the N(6) position of some RNAs.
Step 6 of 6: Fumarylacetoacetase, gene FAH, UniProt A5PKH3, EC 3.7.1.2
  4-fumarylacetoacetate + H2O = acetoacetate + fumarate + H(+) [RHEA:10244]
  Cofactors: Ca(2+), Mg(2+)
  Function: Catalyzes the final step in the breakdown of the amino acid tyrosine, converting fumarylacetoacetate into fumarate and acetoacetate.

Pathway: L-phenylalanine degradation (amino-acid degradation) in Bos taurus (Bovine).
